UBE3C (Homo sapiens): relations recorded in Comparative Toxicogenomics Database
Gene-to-gene relations here were derived automatically, often by joining two papers through a shared chemical. They need not mean that one gene acts on the other.

UBE3C has its state changed by AQP7 [PMID 11972053, 32406909]; AQP9 [PMID 11972053, 19341753, 32406909]; AS3MT [PMID 28537708, 32406909]; CTSL [PMID 23968587, 32406909]; GSTO1 [PMID 16930657, 32406909]; OGA; PNP [PMID 12928150, 19248796, 32406909]; SLCO1B1 [PMID 16479312, 32406909].
UBE3C is affected by 17beta-estradiol [PMID 31614463]; 2,2',4,4'-Tetrabromodiphenyl ether [PMID 31675489]; 2,4,6-tribromophenol [PMID 31675489]; 2,4-dibromophenyl 2,4,6-tribromophenyl ether [PMID 31675489]; 2-methylcholine [PMID 21179406]; 3,3',5,5'-tetrabromobisphenol A [PMID 31675489]; 4,4'-sulfonyldiphenol [PMID 31601247]; Arsenic [PMID 25304211]; Bisphenol B [PMID 34186270]; FR900359 [PMID 37730182]; Lactic Acid [PMID 30851411]; arsenite(3-) [PMID 32406909]; atrazine [PMID 22378314]; benzo[a]pyrene diol epoxide I [PMID 19150397]; bisphenol A [PMID 29097150, 36232920]; decabromodiphenyl ether [PMID 31675489]; enzyme inhibitor [PMID 23301498]; ivermectin [PMID 32959892]; methotrexate [PMID 24449571]; methyl methanesulfonate [PMID 23649840]; nickel atom [PMID 25583101]; paracetamol [PMID 21420995, 22230336, 33387578]; raloxifene hydrochloride [PMID 19429434]; silicon dioxide [PMID 23806026]; sunitinib [PMID 31533062].
UBE3C is affected by tert-butyl hydroperoxide [PMID 15336504]; valproic acid [PMID 23179753, 28001369].
UBE3C is in a complex with G3BP1.